PDE4D: pathway-derived functional interactions
Reactome functional interaction network. Organism: Homo sapiens.

- PDE4D acts on [catalysis] YAP1.
- PDE4D is functionally linked, without direction, to [same complex, shared input] ANXA2, ITGA5, ITGB1, PPP2CA, PPP2R2A.